Data on one enzyme class from the literature (BRENDA)
Reaction: dTDP-2-deoxy-beta-L-fucose + 4-O-(alpha-L-rhodosaminyl)aklavinone = dTDP + 4-O-[(4-O-2-deoxy-alpha-L-fucosyl)-alpha-L-rhodosaminyl]aklavinone

Natural substrates and products:
- dTDP-2-deoxy-beta-L-fucose + 4-O-(alpha-L-rhodosaminyl)aklavinone -> dTDP + 4-O-[(4-O-2-deoxy-alpha-L-fucosyl)-alpha-L-rhodosaminyl]aklavinone; Streptomyces galilaeus [Lu 2004, Leimkuhler 2007]

Substrates and products:
- AknK also accepts an alternate dTDP-L-sugar, dTDP-L-daunosamine, and other monoglycosylated anthracyclines, including daunomycin, adriamycin, and idarubicin, to build alternate disaccharides on variant anthracycline backbones; Streptomyces galilaeus [Lu 2004]
- the enzyme does not transfer TDP-L-rhodosamine; Streptomyces galilaeus [Leimkuhler 2007]
- dTDP-2-deoxy-alpha-L-fucose + 4-O-[(4-O-2-deoxy-alpha-L-fucosyl)-alpha-L-rhodosaminyl]aklavinone -> dTDP + 4-O-[[4-O-2-deoxy-alpha-L-fucosyl-(4-O-alpha-L-2-deoxyfucosyl)]alpha-L-rhodosaminyl]aklavinone (AknK also catalyzes a tandem addition of a second L-2-deoxyfucosyl moiety, albeit with reduced activity, to the natural disaccharide chain to produce L-deoxyfucosyl-L-deoxyfucosyl-L-rhodosaminyl aklavinone, a variant of the natural aclacinomycin A. The second transfer reaction is 3 orders of magnitude slower than the first sugar transfer reaction catalyzed by AknK); Streptomyces galilaeus [Lu 2004]
- dTDP-2-deoxy-alpha-L-fucose + 4-O-[(4-O-2-deoxy-alpha-L-fucosyl)-alpha-L-rhodosaminyl]aklavinone -> dTDP + 4-O-[[4-O-alpha-L-2-deoxyfucosyl-(4-O-2-deoxy-alpha-L-fucosyl)]alpha-L-rhodosaminyl]aklavinone; Streptomyces galilaeus [Leimkuhler 2007]
- dTDP-2-deoxy-alpha-L-fucose + idarubicin -> dTDP + 4'-O-(2-deoxy-alpha-L-fucosyl)idarubicin; Streptomyces galilaeus [Lu 2004]
- dTDP-L-daunosamine + 4-O-(alpha-L-rhodosaminyl)aklavinone -> dTDP + 4-O-[(4-O-alpha-L-daunosaminyl)-alpha-L-rhodosaminyl]aklavinone (the enzyme accepts L-daunosamine as an alternative sugar substrate, albeit with a 270fold decrease in catalytic efficiency (kcat/Km)); Streptomyces galilaeus [Lu 2004]

KM:
- 0.104 mM for 4-O-(alpha-L-rhodosaminyl)aklavinone (pH 7.5, 25°C, cosubstrate: TDP-L-daunosamine); Streptomyces galilaeus [Lu 2004]
- 0.109 mM for 4-O-(alpha-L-rhodosaminyl)aklavinone (pH 7.5, 25°C, cosubstrate: dTDP-2-deoxy-alpha-L-fucose); Streptomyces galilaeus [Lu 2004]
- 0.138 mM for idarubicin (pH 7.5, 25°C, cosubstrate: dTDP-alpha-L-2-deoxyfucose); Streptomyces galilaeus [Lu 2004]
- 0.149 mM for dTDP-2-deoxy-beta-L-fucose (pH 7.5, 25°C, cosubstrate: 4-O-(alpha-L-rhodosaminyl)aklavinone); Streptomyces galilaeus [Lu 2004]
- 0.531 mM for dTDP-2-deoxy-beta-L-fucose (pH 7.5, 25°C, cosubstrate: idarubicin); Streptomyces galilaeus [Lu 2004]
- 0.94 mM for dTDP-L-daunosamine (pH 7.5, 25°C, cosubstrate: rhodosaminyl aklavinone); Streptomyces galilaeus [Lu 2004]

kcat/KM:
- 0.037 mM-1 s-1 for dTDP-L-daunosamine (pH 7.5, 25°C, cosubstrate: 4-O-(alpha-L-rhodosaminyl)aklavinone); Streptomyces galilaeus [Lu 2004]
- 0.17 mM-1 s-1 for dTDP-2-deoxy-alpha-L-fucose (pH 7.5, 25°C, cosubstrate: idarubicin); Streptomyces galilaeus [Lu 2004]
- 0.33 mM-1 s-1 for 4-O-(alpha-L-rhodosaminyl)aklavinone (pH 7.5, 25°C, cosubstrate: TDP-L-daunosamine); Streptomyces galilaeus [Lu 2004]
- 0.65 mM-1 s-1 for idarubicin (pH 7.5, 25°C, cosubstrate: dTDP-2-deoxy-alpha-L-fucose); Streptomyces galilaeus [Lu 2004]
- 5.7 mM-1 s-1 for 4-O-(alpha-L-rhodosaminyl)aklavinone (pH 7.5, 25°C, cosubstrate: dTDP-2-deoxy-alpha-L-fucose); Streptomyces galilaeus [Lu 2004]
- 7.3 mM-1 s-1 for dTDP-2-deoxy-alpha-L-fucose (pH 7.5, 25°C, cosubstrate: 4-O-(alpha-L-rhodosaminyl)aklavinone); Streptomyces galilaeus [Lu 2004]

Subunits:
- x * 65000, SDS-PAGE; Streptomyces galilaeus [Lu 2004]

Molecular weight:
- 65000 Da (x * 65000, SDS-PAGE); Streptomyces galilaeus [Lu 2004]

pH optimum:
- 7.5 (assay at); Streptomyces galilaeus [Lu 2004, Leimkuhler 2007]

Temperature optimum:
- 25 °C (assay at); Streptomyces galilaeus [Lu 2004, Leimkuhler 2007]

Cloning:
- subcloned into a pET-22b expression vector and expressed recombinantly in Escherichia coli as a C-terminal His6-tagged protein; Streptomyces galilaeus [Lu 2004]

Application:
- synthesis (AknK may be a useful enzyme for the chemoenzymatic synthesis of anthracycline variants); Streptomyces galilaeus [Lu 2004]

Enzyme: EC 2.4.1.B46: 4-O-(alpha-L-rhodosaminyl)aklavinone L-2-deoxyfucosyltransferase.
Class: Transferases > Glycosyltransferases > Hexosyltransferases
Synonyms: AknK
Protein:
- Streptomyces galilaeus [Leimkuhler 2007]
- aknK (Q9L555); Streptomyces galilaeus [Lu 2004]
Names used:
- AknK; Streptomyces galilaeus [Lu 2004]

References:
[Lu 2004] Lu, W.; Leimkuhler, C.; Oberthür, M.; Kahne, D.; Walsh, C.T. AknK is an L-2-deoxyfucosyltransferase in the biosynthesis of the anthracycline aclacinomycin A (2004), Biochemistry, 43, 4548-4558.
[Leimkuhler 2007] Leimkuhler, C.; Fridman, M.; Lupoli, T.; Walker, S.; Walsh, C.T.; Kahne, D. Characterization of rhodosaminyl transfer by the AknS/AknT glycosylation complex and its use in reconstituting the biosynthetic pathway of aclacinomycin A (2007), J. Am. Chem. Soc., 129, 10546-10550.